MNXR170717: reaction in the MetaNetX namespace

Reaction: 1-(9Z,12Z)-octadecadienoyl-sn-glycero-3-phosphocholine + (9Z,12Z)-octadecadienoate + H(+) = 1,2-di-(9Z,12Z-octadecadienoyl)-sn-glycero-3-phosphocholine + H2O
Mass and charge balanced.
Compounds:
- 1-(9Z,12Z)-octadecadienoyl-sn-glycero-3-phosphocholine (MNXM1107799; chebi:28733), C26H50NO7P, charge 0, SMILES CCCCC/C=C\C/C=C\CCCCCCCC(=O)OC[C@@H](O)COP(=O)([O-])OCC[N+](C)(C)C
- (9Z,12Z)-octadecadienoate (MNXM1108069; chebi:30245), C18H31O2, charge -1, SMILES CCCCC/C=C\C/C=C\CCCCCCCC(=O)[O-]
- H(+) (MNXM1; mnx:PROTON), H, charge 1, SMILES [H+]
- 1,2-di-(9Z,12Z-octadecadienoyl)-sn-glycero-3-phosphocholine (MNXM6595; chebi:42027), C44H80NO8P, charge 0, SMILES CCCCC/C=C\C/C=C\CCCCCCCC(=O)OC[C@H](COP(=O)([O-])OCC[N+](C)(C)C)OC(=O)CCCCCCC/C=C\C/C=C\CCCCC
- H2O (WATER; mnx:WATER), H2O, charge 0, SMILES [H]O[H]

The same reaction in each source database:
- Rhea 56428: 1,2-di-(9Z,12Z-octadecadienoyl)-sn-glycero-3-phosphocholine + H2O = 1-(9Z,12Z)-octadecadienoyl-sn-glycero-3-phosphocholine + (9Z,12Z)-octadecadienoate + H(+)
